Organism: Vibrio parahaemolyticus serotype O3:K6 (strain RIMD 2210633)

Member: S-adenosylmethionine:tRNA ribosyltransferase-isomerase, gene queA (VP0587), UniProt Q87S37, EC 2.4.99.17
  7-aminomethyl-7-carbaguanosine(34) in tRNA + S-adenosyl-L-methionine = epoxyqueuosine(34) in tRNA + adenine + L-methionine + 2 H(+) [RHEA:32155]
  Location: Cytoplasm
  Function: Transfers and isomerizes the ribose moiety from AdoMet to the 7-aminomethyl group of 7-deazaguanine (preQ1-tRNA) to give epoxyqueuosine (oQ-tRNA).
  Evidence for the pathway: by sequence model
Member: NADPH-dependent 7-cyano-7-deazaguanine reductase, gene queF (VP0701), UniProt Q87RS6, EC 1.7.1.13
  7-aminomethyl-7-carbaguanine + 2 NADP(+) = 7-cyano-7-carbaguanine + 2 NADPH + 3 H(+) [RHEA:13409]
  Location: Cytoplasm
  Function: Catalyzes the NADPH-dependent reduction of 7-cyano-7-deazaguanine (preQ0) to 7-aminomethyl-7-deazaguanine (preQ1).
  Evidence for the pathway: by sequence model
Member: Queuine tRNA-ribosyltransferase, gene tgt (VP0588), UniProt Q87S36, EC 2.4.2.29
  7-aminomethyl-7-carbaguanine + guanosine(34) in tRNA = 7-aminomethyl-7-carbaguanosine(34) in tRNA + guanine [RHEA:24104]
  Cofactors: Zn(2+)
  Function: Catalyzes the base-exchange of a guanine (G) residue with the queuine precursor 7-aminomethyl-7-deazaguanine (PreQ1) at position 34 (anticodon wobble position) in tRNAs with GU(N) anticodons (tRNA-Asp, -Asn, -His and -Tyr). Catalysis occurs through a double-displacement mechanism. The nucleophile active site attacks the C1' of nucleotide 34 to detach the guanine base from the RNA, forming a covalent enzyme-RNA intermediate. The proton acceptor active site deprotonates the incoming PreQ1, allowing a nucleophilic attack on the C1' of the ribose to form the product. After dissociation, two additional enzymatic reactions on the tRNA convert PreQ1 to queuine (Q), resulting in the hypermodified nucleoside queuosine (7-(((4,5-cis-dihydroxy-2-cyclopenten-1-yl)amino)methyl)-7-deazaguanosine).
  Evidence for the pathway: by sequence model

Pathway: tRNA-queuosine biosynthesis (trna modification) in Vibrio parahaemolyticus serotype O3:K6 (strain RIMD 2210633).
